Organism: Homo sapiens
Source: KEGG-PC, pathway

Members (16):
ACLY, B4DJB4, CS, DLAT, DLD, DLST, E5KS60, E9PCR7, FH, IDH1, MDH1, PC, PCK2, PDHB, Q9HBB2, SDHA

Category: Citrate cycle (TCA cycle)